Ortholog: [histone H3]-lysine4 N-trimethyltransferase ATXR3
KEGG ortholog K22748
Symbol: ATXR3, SDG2
EC: 2.1.1.354

Reactions catalysed:
* Protein lysine + S-Adenosyl-L-methionine <=> Protein N6-methyl-L-lysine + S-Adenosyl-L-homocysteine (R03875)
* S-Adenosyl-L-methionine + Protein N6-methyl-L-lysine <=> S-Adenosyl-L-homocysteine + Protein N6,N6-dimethyl-L-lysine (R04866)
* S-Adenosyl-L-methionine + Protein N6,N6-dimethyl-L-lysine <=> S-Adenosyl-L-homocysteine + Protein N6,N6,N6-trimethyl-L-lysine (R04867)

Pathways:
* Lysine degradation (map00310)
* Metabolic pathways (map01100)

Functional classification:
* KEGG Orthology (KO) > Brite Hierarchies > Protein families: genetic information processing > Chromosome and associated proteins
* Enzymes > 2. Transferases > 2.1  Transferring one-carbon groups > 2.1.1  Methyltransferases > 2.1.1.354  [histone H3]-lysine4 N-trimethyltransferase
* Chromosome and associated proteins > Eukaryotic type > Histone modification proteins > HMTs (histone methyltransferases) > HKMTs (histone lysine methyltransferases)

Genes in model organisms:
* Arabidopsis thaliana (thale cress): SDG2
* Oryza sativa japonica (Japanese rice): 4344819

Cross-references:
* GO: 0042800

References:
* Berr A et al. Arabidopsis SET DOMAIN GROUP2 is required for H3K4 trimethylation and is crucial for both sporophyte and gametophyte development. Plant Cell 22:3232-48 (2010) doi:10.1105/tpc.110.079962
